Pathway figure: Classification of Dengue Fever Patients Based on Gene Expression Data Using Support Vector Machines
Paper: Classification of Dengue Fever Patients Based on Gene Expression Data Using Support Vector Machines. Ana Lisa V. Gomes, et al. PLoS One. 2010;5(6):e11267. PMC2890409, F1
Text mining of the figure suggests these Homo sapiens genes: RIGI, TLR7, MYD88, IRF7, TLR9, TLR3, IRF3

Caption: . A schematic map depicting the interactions of the 12 proteins/genes studied herein, known or indicated to be relevant to the viral innate immune response pathway, including for dengue.
